Organisms with evidence: Oryza sativa, Arabidopsis thaliana
Source: MetaCyc

Reactions in order:
1. GDP-α-D-mannose => GDP-β-L-galactose (EC 5.1.3.18)
   enzyme: GDP-D-mannose:GDP-L-galactose epimerase [Oryza sativa], encoded by GME-1 (Os10g0417600); located in cytosol
   enzyme: GDP-D-mannose:GDP-L-galactose epimerase [Arabidopsis thaliana], encoded by GME (At5g28840)
2. GDP-β-L-galactose + phosphate => H+ + GDP + β-L-galactose 1-phosphate (EC 2.7.7.69)
   enzyme: GDP-L-galactose phosphorylase [Arabidopsis thaliana], encoded by VTC5 (At5g55120), VTC2 (At4g26850)
3. β-L-galactose 1-phosphate + H2O => L-galactopyranose + phosphate (EC 3.1.3.93)
   enzyme: L-galactose-1-phosphate phosphatase [Arabidopsis thaliana], encoded by VTC4 (At3g02870); activated by Mg2+
   enzyme: L-galactose 1-phosphate phosphatase [Arabidopsis thaliana], encoded by HISN7 (At4g39120)
4. L-galactopyranose + NAD+ => H+ + L-galactono-1,4-lactone + NADH (EC 1.1.1.316)
   enzyme: L-galactose dehydrogenase, gene not recorded
   enzyme: L-galactose dehydrogenase [Arabidopsis thaliana], encoded by AT4G33670 (At4g33670)
5. L-galactono-1,4-lactone + 2 oxidized c-type cytochrome => L-ascorbate + 2 reduced c-type cytochrome + 3 H+ (EC 1.3.2.3)
   enzyme: L-galactono-1,4-lactone dehydrogenase, gene not recorded

Genes (7): GME-1, GME, VTC5, VTC2, VTC4, HISN7, AT4G33670

The pathway described above is: L-ascorbate biosynthesis I (plants, L-galactose pathway)

Identifier: PWY-882
Synonyms: vitamin C biosynthesis; ascorbic acid biosynthesis; L-ascorbic acid biosynthesis I; Smirnoff-Wheeler pathway
Pathway class: Ascorbate Biosynthesis
Expected taxonomic range: Viridiplantae
